Tamoxifen (cpd04382) in ModelSEED biochemistry

formula C26H30NO, charge 1, mass 372.0; SMILES CC/C(=C(\c1ccccc1)c1ccc(OCC[NH+](C)C)cc1)c1ccccc1; InChIKey NKANXQFJJICGDU-QPLCGJKRSA-O

Synonyms: Nolvadex

KEGG C07108; MetaCyc CPD-4541

Consumed in:
- NADPH + O2 + Tamoxifen => H2O + NADP + Tamoxifen N-oxide (rxn11794, EC 1.14.13.8)
- NADPH + O2 + H+ + Tamoxifen => H2O + NADP + Hydroxytamoxifen (rxn11795, EC 1.14.14.1)
- Tamoxifen => N-Desmethyltamoxifen (rxn11796, EC 1.14.14.1)
- NADPH + O2 + H+ + Tamoxifen => H2O + NADP + alpha-Hydroxytamoxifen (rxn11799, EC 1.14.14.1)
- O2 + Tamoxifen + Reduced flavin <=> H2O + H+ + Hydroxytamoxifen + Flavin (rxn58011)